Reaction: H2O + beta-D-Glucose 1,6-bisphosphate <-> Phosphate + beta-D-Glucose 6-phosphate (SABIO-RK)

Lactococcus lactis subsp. lactis: beta-phosphoglucomutase (EC 5.4.2.6), pgmB (P71447). Source: Analysis of the structural determinants underlying discrimination between substrate and solvent in beta-phosphoglucomutase catalysis (PMID 19154134).
  - H2O + beta-D-Glucose 1,6-bisphosphate => beta-D-Glucose 6-phosphate + Phosphate; rate law Michaelis-Menten; recombinant; pH 7, 25 °C; Km(beta-D-Glucose 1,6-bisphosphate) 6.3e-07 ± 7e-08 M, kcat 0.0298 ± 0.008 s^-1
  - beta-D-Glucose 1,6-bisphosphate + H2O => beta-D-Glucose 6-phosphate + Phosphate
  - H2O + beta-D-Glucose 1,6-bisphosphate => beta-D-Glucose 6-phosphate + Phosphate
  - beta-D-Glucose 1,6-bisphosphate + H2O => Phosphate + beta-D-Glucose 6-phosphate